MNXR159692: Mannosyl-oligosaccharide 1,2-alpha-mannosidase (m4masn)

Reaction: 4 D-mannose + (alpha-D-mannosyl)4-beta-D-mannosyl-diacetylchitobiosyl-L-asparagine (protein) = (alpha-D-mannosyl)8-beta-D-mannosyl-diacetylchitobiosyl-L-asparagine (protein) + 4 H2O
Not balanced or not checked.
Compounds:
- D-mannose (MNXM1364107; chebi:4208), C6H12O6, charge 0, SMILES OC[C@H]1OC(O)[C@@H](O)[C@@H](O)[C@@H]1O
- (alpha-D-mannosyl)4-beta-D-mannosyl-diacetylchitobiosyl-L-asparagine (protein) (MNXM6534; biggM:m4masn)
- (alpha-D-mannosyl)8-beta-D-mannosyl-diacetylchitobiosyl-L-asparagine (protein) (MNXM6015; biggM:m8masn)
- H2O (WATER; mnx:WATER), H2O, charge 0, SMILES [H]O[H]

The same reaction in each source database:
- BiGG MM1_c (Mannosyl-oligosaccharide 1,2-alpha-mannosidase (m4masn)): 4 D-Mannose + (alpha-D-mannosyl)4-beta-D-mannosyl-diacetylchitobiosyl-L-asparagine (protein) = 4 H2O H2O + (alpha-D-mannosyl)8-beta-D-mannosyl-diacetylchitobiosyl-L-asparagine (protein)
